Pathway figure: Targeting the HGF/c-MET pathway: stromal remodelling in pancreatic cancer
Paper: Targeting the HGF/c-MET pathway: stromal remodelling in pancreatic cancer. Srinivasa P. Pothula, et al. Oncotarget. 2017 Sep 29;8(44):76722-76739. PMC5652738, F9
Text mining of the figure suggests these Homo sapiens genes: HGF, EGFR, STAT3

Caption: Possible actions of these compounds are shown as numbered red crosses in the figure. 1. AMG102 neutralizes active HGF, reducing HGF/c-MET binding. 2. c-MET inhibitor works by preventing binding of ligand HGF to the receptor c-MET directly by inhibiting the pathway. Additionally, c-MET inhibitor acts by: 2a) Reducing uPA production by cancer cells. 2b) Inhibiting further HGF activation. 2c) Preventing transactivation of c-MET by other pathways such as EGFR. 3. Gemcitabine causes cancer cell death. 4. Overall the bidirectional interactions between PSCs and cancer cells are significantly reduced.
